Category: thymocyte selection associated high mobility group box family
Organism: Homo sapiens
Source: HGNC, mainclass

Members (4):
TOX, TOX2, TOX3, TOX4